Role of PTEN in the control of cell signaling
Redox regulation of tumor suppressor PTEN in cell signaling. Ying Zhang, et al. Redox Biol. 2020 Jul;34:101553. PMC7226887, F1

Role of PTEN in the control of cell signaling. PTEN coordinates cell growth, survival, proliferation, and metabolism by opposing activation of the PI3K/Akt signaling pathway. Two isoforms of canonical PTEN have been identified, PTEN-Long (PTEN-L) and PTEN-β. PTEN- L is a membrane-permeable lipid phosphatase that is secreted from cells and can be taken up by other cells directly. PTEN-L is also localized in the mitochondrial and can regulate mitochondrial functions and energy production by associating with canonical PTEN to increase PTEN-induced putative kinase 1 (PINK1) expression. PTEN-β localized in the nucleolus negatively regulates ribosomal DNA transcription and ribosomal biogenesis by physically interacting with and dephosphorylating nucleolin. Canonical PTEN can also be secreted and taken up by other cells, which together with PTEN-L secretion, contributes to the non-cell autonomous effects of PTEN [].

Candidate Homo sapiens genes, from OCR of the figure and alias matching: PTEN, BAD, SIRT1, FAS
